Oculopharyngodistal myopathy
KEGG disease H02513
Category: Musculoskeletal disease

Oculopharyngodistal myopathy (OPDM) is an adult-onset inherited neuromuscular disorder characterized by progressive ptosis, external ophthalmoplegia, and weakness of the masseter, facial, pharyngeal, and distal limb muscles. Noncoding CGG repeat expansion in LRP12 has been identified in patients. It has also been reported that expansion of GGC repeat in GIPC1 is associated with OPDM.

Genes
  (OPDM1) LRP12 (LDL receptor related protein 12)
  (OPDM2) GIPC1 (GIPC PDZ domain containing family member 1)
  (OPDM3) NOTCH2NLC (notch 2 N-terminal like C)
  (OPDM4) RILPL1 (Rab interacting lysosomal protein like 1)

Networks
  Cytoskeleton in neurons (nt06541)

Classification
  Human diseases in ICD-11 classification > 09 Diseases of the visual system > Strabismus or ocular motility disorders > 9C82  Disorders of extraocular muscles
  Pathway-based classification of diseases > Cellular process > nt06541  Cytoskeleton in neurons

Cross-references
  ICD-11: 9C82.1
  OMIM: 164310 618940 619473 619790

References
  Saito R et al. Oculopharyngodistal myopathy with coexisting histology of systemic neuronal intranuclear inclusion disease: Clinicopathologic features of an autopsied patient harboring CGG repeat expansions in LRP12. Acta Neuropathol Commun 8:75 (2020) PMID:32493488 [OPDM1]
  Deng J et al. Expansion of GGC Repeat in GIPC1 Is Associated with Oculopharyngodistal Myopathy. Am J Hum Genet 106:793-804 (2020) PMID:32413282 [OPDM2]
  Ogasawara M et al. CGG expansion in NOTCH2NLC is associated with oculopharyngodistal myopathy with neurological manifestations. Acta Neuropathol Commun 8:204 (2020) PMID:33239111 [OPDM3]
  Yu J et al. The CGG repeat expansion in RILPL1 is associated with oculopharyngodistal myopathy type 4. Am J Hum Genet 109:533-541 (2022) PMID:35148830 [OPDM4]
